Organism: Homo sapiens
Type: enzyme
Location: Cell membrane; Endosome membrane; Multi-pass membrane protein
General function: Energy production and conversion
Specific function: Part of the proton channel of V-ATPases. Essential component of the endosomal pH-sensing machinery. May play a role in maintaining the Golgi functions, such as glycosylation maturation, by controlling the Golgi pH
Domains: V_ATPase_I (PF01496)

## Associated metabolites
Adenosine triphosphate; ADP; Phosphate; Water; Prolyl

## Gene Ontology
Component: protein complex; macromolecular complex; proton-transporting two-sector atpase complex, proton-transporting domain
Function: substrate-specific transmembrane transporter activity; hydrogen ion transmembrane transporter activity; monovalent inorganic cation transmembrane transporter activity; inorganic cation transmembrane transporter activity; cation transmembrane transporter activity; ion transmembrane transporter activity; transporter activity; transmembrane transporter activity
Process: metabolic process; nitrogen compound metabolic process; cellular nitrogen compound metabolic process; nucleobase, nucleoside, nucleotide and nucleic acid metabolic process; nucleobase, nucleoside and nucleotide metabolic process; nucleoside phosphate metabolic process; nucleotide metabolic process; atp biosynthetic process; atp synthesis coupled proton transport; purine nucleotide metabolic process; purine nucleotide biosynthetic process; purine nucleoside triphosphate biosynthetic process; purine ribonucleoside triphosphate biosynthetic process

## References
PMID 14702039, PMID 15489334, PMID 19608861, PMID 18669648, PMID 17081983, PMID 17525332, PMID 16415858, PMID 17295899, PMID 18157129

Protein: V-type proton ATPase 116 kDa subunit a isoform 2 (gene ATP6V0A2, UniProt Q9Y487, HMDBP03006, locus 12q24.31); also called Lysosomal H(+)-transporting ATPase V0 subunit a2, TJ6, V-ATPase 116 kDa isoform a2, Vacuolar proton translocating ATPase 116 kDa subunit a isoform 2